2-amino-1-methyl-6-phenolimidazo(4,5-b)pyridine-DNA adduct
organism not stated, Comparative Toxicogenomics Database, MeSH C502239

Interactions in context:
- [PRL protein co-treated with Aldosterone co-treated with Hydrocortisone] results in increased abundance of 2-amino-1-methyl-6-phenolimidazo(4,5-b)pyridine-DNA adduct (PMID 12473729)
